RAC-beta serine/threonine-protein kinase (gene AKT2, UniProt P31751, HMDBP01319, locus 19q13.1-q13.2); also called PKB beta, Protein kinase Akt-2, Protein kinase B beta, RAC-PK-beta

Organism: Homo sapiens
Type: enzyme
EC: 2.7.11.1
General function: Involved in protein serine/threonine kinase activity
Specific function: General protein kinase capable of phosphorylating several known proteins
Domains: PH (PF00169), Pkinase (PF00069), Pkinase_C (PF00433)

Associated metabolites:
Adenosine triphosphate; ADP; Epidermal growth factor; Tempo

Gene Ontology:
Function: adenyl ribonucleotide binding; protein serine/threonine kinase activity; protein kinase activity; atp binding; binding; adenyl nucleotide binding; purine nucleoside binding; nucleoside binding; kinase activity; transferase activity, transferring phosphorus-containing groups; transferase activity; catalytic activity
Process: cellular metabolic process; phosphorus metabolic process; phosphate metabolic process; phosphorylation; metabolic process; protein amino acid phosphorylation

References:
PMID 14702039, PMID 15489334, PMID 18669648, PMID 19690332, PMID 17344846, PMID 1801921, PMID 1409633, PMID 9512493, PMID 10983986, PMID 15890450, PMID 20059950, PMID 19713527